Ligands:
- Approved drug: ebdarokimab (antibody, binding; human)
- Approved drug: ustekinumab (antibody, binding, selective; pKd 9.6; human; PMID 34460338)
- Approved drug: ustekinumab (antibody, binding, selective; pKd 11.1; human)
- briakinumab (antibody, binding, selective; pKd 10.0; human)

Target: IL-12B